# probable sigma-70 factor, ECF subfamily (PA1351)

Organism: Pseudomonas aeruginosa PAO1
Location: Cytoplasmic
General function: DNA-templated transcription, initiation, regulation of transcription, DNA-templated
Specific function: DNA binding, sequence-specific DNA binding transcription factor activity, sigma factor activity

## Gene Ontology
Function: DNA binding; sequence-specific DNA binding transcription factor activity; sigma factor activity
Process: DNA-templated transcription, initiation; regulation of transcription, DNA-templated